5233705 compound
Mus musculus, Comparative Toxicogenomics Database, MeSH C000604115

Interactions in context:
- 5233705 compound inhibits the reaction [imeglimin results in increased secretion of FGF21 protein] (PMID 38768776)
- 5233705 compound inhibits the reaction [imeglimin results in increased secretion of GDF15 protein] (PMID 38768776)
